Relations of Homo sapiens AGMAT in HumanCyc, through Pathway Commons
Pathway Commons derived these pairs by rule from the database's reactions. Any PMIDs belong to those reactions, and may not test the pair.

AGMAT catalyses a step that precedes the step catalysed by SAT1 [PMID 11804860]; SAT2 [PMID 11804860]; SRM [PMID 2069720, 2730590, 11804860, 11914032, 15028567].